MNXR110678: R06955

Reaction: 2-cis,4-trans-xanthoxin = Xanthoxic acid
Not balanced or not checked.
Compounds:
- 2-cis,4-trans-xanthoxin (MNXM726697; chebi:32304), C15H22O3, charge 0, SMILES CC(=C/C=O)/C=C/[C@@]12O[C@]1(C)C[C@@H](O)CC2(C)C
- Xanthoxic acid (MNXM7882; chebi:32303), C15H22O4, charge 0, SMILES CC(=C/C(=O)O)/C=C/[C@@]12O[C@]1(C)C[C@@H](O)CC2(C)C

The same reaction in each source database:
- KEGG R06955: Xanthoxin <=> Xanthoxic acid
- ModelSEED rxn04764 (R06955): Xanthoxin = Xanthoxic acid
